Reaction: ent-kaur-16-ene (MNXM1188) + O2 (MNXM735438) + NADPH (MNXM738702) = ent-kaur-16-en-19-ol (MNXM1364078) + NADP(+) (MNXM5)
Not balanced or not checked.
Compounds:
- ent-kaur-16-ene (MNXM1188; chebi:15415), C20H32, charge 0, SMILES C=C1C[C@@]23CC[C@@H]4C(C)(C)CCC[C@@]4(C)[C@@H]2CC[C@@H]1C3
- O2 (MNXM735438; chebi:15379), O2, charge 0, SMILES O=O
- NADPH (MNXM738702; chebi:57783), C21H26N7O17P3, charge -4, SMILES NC(=O)C1=CN([C@@H]2O[C@H](COP(=O)([O-])OP(=O)([O-])OC[C@H]3O[C@@H](N4C=NC5=C4N=CN=C5N)[C@H](OP(=O)([O-])[O-])[C@@H]3O)[C@@H](O)[C@H]2O)C=CC1
- ent-kaur-16-en-19-ol (MNXM1364078; chebi:15416), C20H32O, charge 0, SMILES C=C1C[C@@]23CC[C@@H]4[C@](C)(CO)CCC[C@@]4(C)[C@@H]2CC[C@@H]1C3
- NADP(+) (MNXM5; chebi:58349), C21H25N7O17P3, charge -3, SMILES NC(=O)C1=CC=C[N+]([C@@H]2O[C@H](COP(=O)([O-])OP(=O)([O-])OC[C@H]3O[C@@H](N4C=NC5=C4N=CN=C5N)[C@H](OP(=O)([O-])[O-])[C@@H]3O)[C@@H](O)[C@H]2O)=C1

The same reaction in each source database:
- ModelSEED: NADPH + O2 + ent-Kaurene = NADP + Kaurenol

Names: 1.14.13.78-RXN; reac_12
EC numbers: 1.14.13.78 (Transferred entry: 1.14.14.86)
Source identifiers: ModelSEED rxn30558
MetaNetX MNXR179269
